Adapalene and benzoyl peroxide
KEGG drug D10792
Also called: Epiduo (TN)

## Properties
- Component: Adapalene, Benzoyl peroxide

## Efficacy
- Anti-acne

## Diseases
- Acne vulgaris

## Products
- ADAPALENE AND BENZOYL PEROXIDE (Alembic Pharmaceuticals Limited), ADAPALENE AND BENZOYL PEROXIDE (Alembic Pharmaceuticals), ADAPALENE AND BENZOYL PEROXIDE (Bryant Ranch Prepack), ADAPALENE AND BENZOYL PEROXIDE (Bryant Ranch Prepack), ADAPALENE AND BENZOYL PEROXIDE (Bryant Ranch Prepack), ADAPALENE AND BENZOYL PEROXIDE (Bryant Ranch Prepack), ADAPALENE AND BENZOYL PEROXIDE (Glenmark Pharmaceuticals), ADAPALENE AND BENZOYL PEROXIDE (Mayne Pharma), ADAPALENE AND BENZOYL PEROXIDE (Padagis Israel Pharmaceuticals), ADAPALENE AND BENZOYL PEROXIDE (Padagis Israel Pharmaceuticals), ADAPALENE AND BENZOYL PEROXIDE (Sun Pharmaceutical Industries), ADAPALENE AND BENZOYL PEROXIDE (Sun Pharmaceutical Industries), ADAPALENE AND BENZOYL PEROXIDE (Teva Pharmaceuticals), ADAPALENE AND BENZOYL PEROXIDE (Viona Pharmaceuticals), ADAPALENE AND BENZOYL PEROXIDE (Zydus Lifesciences Limited), ADAPALENE AND BENZOYL PEROXIDE GEL, 0.1%/2.5% (Bryant Ranch Prepack), ADAPALENE AND BENZOYL PEROXIDE GEL, 0.1%/2.5% (Encube Ethicals)

## Classification
- Anatomical Therapeutic Chemical (ATC) classification > D DERMATOLOGICALS > D10 ANTI-ACNE PREPARATIONS > D10A ANTI-ACNE PREPARATIONS FOR TOPICAL USE > D10AD Retinoids for topical use in acne > D10AD53 Adapalene, combinations
- Anatomical Therapeutic Chemical (ATC) classification > D DERMATOLOGICALS > D10 ANTI-ACNE PREPARATIONS > D10A ANTI-ACNE PREPARATIONS FOR TOPICAL USE > D10AE Peroxides > D10AE51 Benzoyl peroxide, combinations
- USP drug classification > Dermatological Agents > Acne and Rosacea Agents > Acne and Rosacea Agents, Combinations > Adapalene/ Benzoyl Peroxide
- Therapeutic category of drugs in Japan > 2  Agents affecting individual organs > 26  Epidermides > 269  Miscellaneous > 2699  Others

## Comment
- Therapeutic category: 2699
- ATC code: D10AD53 D10AE51
- Product: D10792<JP/US>

## Cross-references
- PubChem: 316933528
